ATP12A (Homo sapiens): relations recorded in HumanCyc
These relations were computed from reaction records, so a cited paper may support only one of the underlying steps.

ATP12A catalyses a step that follows the step catalysed by SLC24A1 [PMID 1656976, 2160952, 8045293, 9478004, 9856482, 10662833 and 4 more].
ATP12A catalyses a step that precedes the step catalysed by SLC24A1 [PMID 1656976, 2160952, 8045293, 9478004, 9856482, 10662833 and 4 more].
ATP12A controls transport of the chemical potassium(1+) [PMID 1656976, 2160952, 8045293].